SAT2 (spermidine/spermine N1-acetyltransferase family member 2)
Signalling relations curated in SPIKE. Organism: Homo sapiens.

Interacts with: SAT1 (IP) [PMID 16189514]